Mir199b (MGI:MGI:2676865)
GO-CAM causal activity model. Organism: Mus musculus.

Annotated activities:
- Mir199b acts causally upstream of or within sensory perception of sound [expression pattern: PMID 23646144]
- Mir199b acts causally upstream of or within cellular response to decreased oxygen levels [expression pattern: PMID 19147652]